RRT14 (SGD:S000001389)
Organism: Saccharomyces cerevisiae S288C
Type: Gene Ontology causal activity model

Annotated activities:
- RRT14 has no recorded molecular function [GO_REF:0000015]
- RRT14 has no recorded biological process [GO_REF:0000015]
Other statements:
- RRT14 (located in nucleolus) [PMID 14562095]